Caption: A proposed signal transduction pathway and feedback control for iron-inducible nuclear influx of Myb3. In cells at the resting state (iron depletion), a trimeric G protein composed of Gα and Gβ/γ resides close to an adenylyl cyclase (AC) on the inner side of the plasma membrane (PM). The PKA holoenzyme comprising two catalytic (TvPKAc) and two regulatory (TvPKAr) subunits and another protein complex comprising Myb3, TvHsp70-1, and presumably other accessory proteins reside in the cytoplasm (C). Right after iron repletion (stimulation state), the upstream signal is relayed to the G protein. The Gα and Gβ/γ are separated and dislodged into the cytoplasm. The activated Gα migrates to a nearby AC to start biosynthesis of cAMP, which diffuses into the cytoplasm and binds to TvPKAr, resulting in the release and autophosphorylation of TvPKAc. The activated TvPKAc forms a new complex with Myb3 and phosphorylates Myb3 at Thr156, which facilitates subsequent ubiquitination at Lys143, presumably by an E3 ligase. The modified Myb3 is immediately transported across the nuclear membrane (NM) into the nucleus (N). The level of cAMP is probably regulated by feedback control in the desensitization state, in which TvPKAc presumably phosphorylates and activates a phosphodiesterase to hydrolyze cAMP. When cAMP is depleted, TvPKAc is dissociated from the Myb3 protein complex and binds to TvPKAr to form inactive holoenzyme. Active nuclear influx of Myb3 is then terminated.
Paper: Signal Transduction Triggered by Iron to Induce the Nuclear Importation of a Myb3 Transcription Factor in the Parasitic Protozoan Trichomonas vaginalis. Hong-Ming Hsu, et al. J Biol Chem. 2014 Oct 17;289(42):29334-29349. PMC4200283, F10
Pathway figure: Proposed signal transduction pathway and feedback control for iron-inducible nuclear influx of Myb3
